Receptor: TRPV1
Organism: Homo sapiens
Protein name: Transient receptor potential cation channel subfamily V member 1

Ligands in cell-cell communication lists:
- NGF (Beta-nerve growth factor): listed by CellTalkDB, LIANA consensus, NicheNet v1; predicted; PMID 17074976
- 5-HETE: listed by MEBOCOST, MetaLinksDB; metabolite receptor; channel; metabolite activation
- Anandamide: listed by MEBOCOST, MetaLinksDB; metabolite receptor; channel; metabolite activation; score 990; score 995; PMID 17935697, 29504066, 22568077, 17704831, 23573230, 17591864, 30243113, 22394688, 19647120, 14517174, 16107881
- CDH1 (Cadherin-1): listed by NicheNet v1; predicted
- Capsaicin: listed by MetaLinksDB; metabolite inhibition; score 999; metabolite activation
- Citric acid: listed by MetaLinksDB; metabolite activation; score 730
- Cyclamic acid: listed by MetaLinksDB; metabolite activation; score 700
- Dopamine: listed by MEBOCOST; metabolite receptor; channel; PMID 24465516
- Eicosapentaenoic acid: listed by MetaLinksDB; metabolite activation; score 800
- L-Glutamic acid: listed by MEBOCOST; metabolite receptor; channel; PMID 23108547, 27157265, 20219639, 21957263, 22394688, 23562495
- Lidocaine: listed by MetaLinksDB; metabolite inhibition; score 967; metabolite activation
- Oleoylethanolamide: listed by MetaLinksDB; metabolite activation; score 946
- Saccharin: listed by MetaLinksDB; metabolite activation; score 700